Enolase (gene ENO, UniProt Q5GTG4, HMDBP13278); also called 2-phospho-D-glycerate hydro-lyase, 2-phosphoglycerate dehydratase

Organism: Wolbachia endosymbiont strain TRS of Brugia malayi
EC: 4.2.1.11
Specific function: Catalyzes the reversible conversion of 2-phosphoglycerate into phosphoenolpyruvate. It is essential for the degradation of carbohydrates via glycolysis.
Domains: Enolase_C (PF00113), Enolase_N (PF03952)

Pathways:
Biosynthesis of amino acids (map01230); Biosynthesis of secondary metabolites (map01110); Carbon metabolism (map01200); glycolysis; Glycolysis / Gluconeogenesis (map00010); Methane metabolism (map00680); Microbial metabolism in diverse environments (map01120); RNA degradation (map03018)

Gene Ontology:
Biological process: glycolysis
Cellular component: extracellular region; phosphopyruvate hydratase complex; cell surface
Molecular function: phosphopyruvate hydratase activity; magnesium ion binding

References:
PMID 15780005